UMP biosynthesis via de novo pathway in Cereibacter sphaeroides (strain ATCC 17025 / ATH 2.4.3) (Rhodobacter sphaeroides)

Class: Pyrimidine metabolism

Sub-pathway: (S)-dihydroorotate from bicarbonate
Step 2 of 3: Aspartate carbamoyltransferase catalytic subunit, gene pyrB (Rsph17025_0223), UniProt A4WP19, EC 2.1.3.2
  carbamoyl phosphate + L-aspartate = N-carbamoyl-L-aspartate + phosphate + H(+) [RHEA:20013]
  Evidence for the pathway: by sequence model
Step 3 of 3: Dihydroorotase, gene pyrC (Rsph17025_0325), UniProt A4WPB7, EC 3.5.2.3
  (S)-dihydroorotate + H2O = N-carbamoyl-L-aspartate + H(+) [RHEA:24296]
  Cofactors: Zn(2+)
  Function: Catalyzes the reversible cyclization of carbamoyl aspartate to dihydroorotate.
  Evidence for the pathway: by sequence model

Sub-pathway: UMP from orotate
Step 1 of 2: Orotate phosphoribosyltransferase, gene pyrE (Rsph17025_0324), UniProt A4WPB6, EC 2.4.2.10
  orotidine 5'-phosphate + diphosphate = orotate + 5-phospho-alpha-D-ribose 1-diphosphate [RHEA:10380]
  Cofactors: Mg(2+)
  Evidence for the pathway: by sequence model
